Lycopene
Homo sapiens, Comparative Toxicogenomics Database, MeSH D000077276

Lycopene results in increased expression of mRNA:
- BACH1, BAP1, CCNE1, CHGA, DDB2, EIF4G1, ESR1, FOS, GJA5, IGF1, JAK1, KIF2A, KPNA2, LDLR, LIPA, MAP2K1, MAPK14, MGAT2, MICA, MLH1, MSH2, MSH6, RAD50, RASSF7, RRM2, SMAD3, STAT3, TGFA, VCP, ZNF138 (PMID 16886892)

Lycopene results in decreased expression of mRNA:
- ADD1, AHR, AR, CASP8, CHGB, CRB1, FANCC, FANCF, FASLG, GET1, GJA4, GJA5, GPX4, IGF1, JUN, NOS1, NUP214, PRKDC, RDX, SELENOP, SMC1A, TFF1, TFPI2, TP53 (PMID 16886892)

Lycopene results in decreased expression of protein:
- BRAF, CCND1, CCNE1, CDK1, CDK4, CDK5, CDK7, CDK9, IGF1R, MAP2K2, MAP2K4, MAP2K6, MAPK14, MAPK3, MAPK8, RPS6KA1, RPS6KA3 (PMID 17337101)
- IVL (PMID 10769631)

Lycopene results in decreased phosphorylation of protein:
- AKT1, RB1 (PMID 17337101)

Lycopene results in increased expression of:
- CAT (PMID 19450652)

Lycopene results in increased activity of protein:
- CYP3A4 (PMID 16632523)

Lycopene results in decreased susceptibility to protein:
- HMGB1 (PMID 22429818)

Lycopene results in increased expression of protein:
- IGFBP2 (PMID 17337101)

Interactions in context:
- Lycopene inhibits the reaction [HMGB1 protein results in increased expression of AGER protein] (PMID 22429818)
- Lycopene inhibits the reaction [Lipopolysaccharides results in increased expression of AGER protein] (PMID 22429818)
- Lycopene inhibits the reaction [Genistein results in increased expression of CCND1 protein] (PMID 17051425)
- Lycopene inhibits the reaction [IGF1 protein results in increased expression of CCND1 protein] (PMID 16565789)
- Lycopene inhibits the reaction [IGF1 protein results in increased expression of CDKN1A protein] (PMID 16565789)
- [Ascorbic Acid co-treated with Lycopene co-treated with alpha-Tocopherol] inhibits the reaction [TNF protein results in increased expression of and results in increased secretion of CXCL8 protein] (PMID 25551565)
- [Ascorbic Acid co-treated with Lycopene co-treated with alpha-Tocopherol] inhibits the reaction [TNF protein results in increased expression of CXCL8 mRNA] (PMID 25551565)
- Lycopene inhibits the reaction [TNF protein results in increased expression of and results in increased secretion of CXCL8 protein] (PMID 25551565)
- Lycopene inhibits the reaction [TNF protein results in increased expression of CXCL8 mRNA] (PMID 25551565)
- Lycopene inhibits the reaction [Estradiol results in increased activity of ESR1 protein] (PMID 17051425)
- Lycopene inhibits the reaction [Estradiol results in increased activity of ESR2 protein] (PMID 17051425)
- Lycopene inhibits the reaction [HMGB1 protein results in increased expression of and results in increased secretion of PLA2G2A protein] (PMID 22429818)
- Lycopene inhibits the reaction [HMGB1 protein results in increased expression of and results in increased secretion of TNF protein] (PMID 22429818)
- Lycopene inhibits the reaction [HMGB1 protein results in increased expression of ICAM1 mRNA] (PMID 22429818)
- Lycopene inhibits the reaction [HMGB1 protein results in increased expression of ICAM1 protein] (PMID 22429818)
- Lycopene inhibits the reaction [HMGB1 protein results in increased expression of SELE mRNA] (PMID 22429818)
- Lycopene inhibits the reaction [HMGB1 protein results in increased expression of SELE protein] (PMID 22429818)
- Lycopene inhibits the reaction [HMGB1 protein results in increased expression of TLR2 protein] (PMID 22429818)
- Lycopene inhibits the reaction [HMGB1 protein results in increased expression of TLR4 protein] (PMID 22429818)
- Lycopene inhibits the reaction [HMGB1 protein results in increased expression of VCAM1 mRNA] (PMID 22429818)
- Lycopene inhibits the reaction [HMGB1 protein results in increased expression of VCAM1 protein] (PMID 22429818)
- Lycopene inhibits the reaction [Lipopolysaccharides results in increased secretion of HMGB1 protein] (PMID 22429818)
- [Lycopene co-treated with Hydrogen Peroxide] results in increased expression of HMOX1 protein (PMID 28974442)
- [Ascorbic Acid co-treated with Lycopene co-treated with alpha-Tocopherol] inhibits the reaction [TNF protein results in increased expression of ICAM1 mRNA] (PMID 25551565)
- Lycopene inhibits the reaction [TNF protein results in increased expression of ICAM1 mRNA] (PMID 25551565)
- Lycopene inhibits the reaction [IGF1 protein results in increased phosphorylation of RB1 protein] (PMID 16565789)
- [Ascorbic Acid co-treated with Lycopene co-treated with alpha-Tocopherol] promotes the reaction [TNF protein results in increased expression of and results in increased secretion of IL10 protein] (PMID 25551565)
- Lycopene promotes the reaction [TNF protein results in increased expression of and results in increased secretion of IL10 protein] (PMID 25551565)
- [Ascorbic Acid co-treated with Lycopene co-treated with alpha-Tocopherol] inhibits the reaction [TNF protein results in increased expression of NFKBIA mRNA] (PMID 25551565)
- Lycopene inhibits the reaction [TNF protein results in increased expression of NFKBIA mRNA] (PMID 25551565)
- Lycopene inhibits the reaction [Genistein results in increased phosphorylation of and results in decreased activity of RB1 protein] (PMID 17051425)
- [Ascorbic Acid co-treated with Lycopene co-treated with alpha-Tocopherol] inhibits the reaction [TNF protein results in increased expression of SELE mRNA] (PMID 25551565)
- Lycopene inhibits the reaction [TNF protein results in increased expression of SELE mRNA] (PMID 25551565)
- Lycopene inhibits the reaction [Hydrogen Peroxide results in decreased expression of SIRT1 protein] (PMID 28974442)
- Lycopene inhibits the reaction [Lipopolysaccharides results in increased expression of TLR2 protein] (PMID 22429818)
- Lycopene inhibits the reaction [Lipopolysaccharides results in increased expression of TLR4 protein] (PMID 22429818)
- [Ascorbic Acid co-treated with Lycopene co-treated with alpha-Tocopherol] inhibits the reaction [TNF protein results in increased expression of and results in increased secretion of TNF protein] (PMID 25551565)
- [Ascorbic Acid co-treated with Lycopene co-treated with alpha-Tocopherol] inhibits the reaction [TNF protein results in increased expression of TNF mRNA] (PMID 25551565, 25551565)
- Lycopene inhibits the reaction [TNF protein results in increased expression of and results in increased secretion of TNF protein] (PMID 25551565)
- Lycopene inhibits the reaction [TNF protein results in increased expression of TNF mRNA] (PMID 25551565, 25551565)

Effects on cell and tissue processes:
- Lycopene inhibits the reaction [1-Methyl-4-phenylpyridinium results in increased apoptotic process], in Neurons, Cell Line, Tumor (PMID 23709364)
- CCND1 protein inhibits the reaction [Lycopene inhibits the reaction [IGF1 protein results in increased cell cycle]], in Mammary Glands, Human, Cell Line, Tumor (PMID 16565789)
- Lycopene inhibits the reaction [IGF1 protein results in increased cell cycle], in Mammary Glands, Human, Cell Line, Tumor (PMID 16565789)
- Lycopene inhibits the reaction [IGF1 protein results in increased cell cycle], in Endometrium, Cell Line, Tumor (PMID 16565789)
- Lycopene inhibits the reaction [1-Methyl-4-phenylpyridinium results in decreased cell population proliferation], in Neurons, Cell Line, Tumor (PMID 23709364)
- Lycopene affects cholesterol metabolic process, in Serum (PMID 22421054)
- [Ascorbic Acid co-treated with Lycopene co-treated with alpha-Tocopherol] inhibits the reaction [TNF protein results in increased positive regulation of interleukin-8 production], in Human Umbilical Vein Endothelial Cells, Cells, Cultured (PMID 25551565)
- Lycopene inhibits the reaction [TNF protein results in increased positive regulation of interleukin-8 production], in Human Umbilical Vein Endothelial Cells, Cells, Cultured (PMID 25551565)
- [Ascorbic Acid co-treated with Lycopene co-treated with alpha-Tocopherol] inhibits the reaction [TNF protein results in increased positive regulation of monocyte chemotaxis], in Human Umbilical Vein Endothelial Cells, Cells, Cultured (PMID 25551565)
- Lycopene inhibits the reaction [TNF protein results in increased positive regulation of monocyte chemotaxis], in Human Umbilical Vein Endothelial Cells, Cells, Cultured (PMID 25551565)
- Lycopene inhibits the reaction [[Tetradecanoylphorbol Acetate co-treated with Ionomycin] results in increased reactive oxygen species biosynthetic process], in Liver, Cell Line, Tumor (PMID 27989599)
- Lycopene inhibits the reaction [1-Methyl-4-phenylpyridinium results in increased reactive oxygen species metabolic process], in Neurons, Cell Line, Tumor (PMID 23709364)
- Lycopene inhibits the reaction [1-Methyl-4-phenylpyridinium affects regulation of mitochondrial membrane potential], in Neurons, Cell Line, Tumor (PMID 23709364)
- Lycopene affects xenobiotic metabolic process, in Microsomes, Liver (PMID 39396719)
- [Lycopene affects xenobiotic metabolic process] which results in decreased metabolism of ponatinib, in Microsomes, Liver (PMID 39396719)
